mannuronate reductase
Rhea reaction RHEA:10636

Enzyme classification: EC 1.1.1.131, mannuronate reductase
Equation: D-mannonate + NADP(+) = D-mannuronate + NADPH + H(+)
Left side:
- D-mannonate: CHEBI:17767; formula C6H11O7, charge -1; SMILES O=C([O-])[C@@H](O)[C@@H](O)[C@H](O)[C@H](O)CO
- NADP(+) [NADP(3−)]: CHEBI:58349; formula C21H25N7O17P3, charge -3; SMILES NC(=O)c1ccc[n+]([C@@H]2O[C@H](COP(=O)([O-])OP(=O)([O-])OC[C@H]3O[C@@H](n4cnc5c(N)ncnc54)[C@H](OP(=O)([O-])[O-])[C@@H]3O)[C@@H](O)[C@H]2O)c1
Right side:
- D-mannuronate: CHEBI:30624; formula C6H9O7, charge -1; SMILES O=C[C@@H](O)[C@@H](O)[C@H](O)[C@H](O)C(=O)[O-]
- NADPH [NADPH(4−)]: CHEBI:57783; formula C21H26N7O17P3, charge -4; SMILES NC(=O)C1=CN([C@@H]2O[C@H](COP(=O)([O-])OP(=O)([O-])OC[C@H]3O[C@@H](n4cnc5c(N)ncnc54)[C@H](OP(=O)([O-])[O-])[C@@H]3O)[C@@H](O)[C@H]2O)C=CC1
- H(+) [hydron]: CHEBI:15378; formula H, charge 1; SMILES [H+]
Reaction SMILES (left to right): O=C([O-])[C@@H](O)[C@@H](O)[C@H](O)[C@H](O)CO.NC(=O)C1=CC=C[N+]([C@@H]2O[C@H](COP(=O)([O-])OP(=O)([O-])OC[C@H]3O[C@@H](N4C=NC5=C4N=CN=C5N)[C@H](OP(=O)([O-])[O-])[C@@H]3O)[C@@H](O)[C@H]2O)=C1>>[H]C(=O)[C@@H](O)[C@@H](O)[C@H](O)[C@H](O)C(=O)[O-].NC(=O)C1=CN([C@@H]2O[C@H](COP(=O)([O-])OP(=O)([O-])OC[C@H]3O[C@@H](N4C=NC5=C4N=CN=C5N)[C@H](OP(=O)([O-])[O-])[C@@H]3O)[C@@H](O)[C@H]2O)C=CC1.[H+]
Status: approved, chemically balanced.
Cross-references: MetaCyc MANNURONATE-REDUCTASE-RXN; KEGG R02456

Literature: PMID:4388117
